Disease: Infantile liver failure
KEGG disease H01367
Category: Inherited metabolic disorder, Mitochondrial disease

Infantile liver failure is a life-threatening condition characterized by poor feeding, vomiting, jaundice, distended abdomen, hemorrhagic diathesis, and hypoactivity. Clinically, patients manifest with elevated liver transaminases, hypoglycemia, cholestasis, coagulopathy and hyperbilirubinemia. It has been reported that infantile liver failure syndrome is caused by mutations in aminoacyl-tRNA synthetase genes. A transient form of infantile liver failure is caused by mutation in the TRMU gene, which encodes a mitochondria specific tRNA-modifying enzyme.

[Genes]
- (ILFS1) LARS (leucyl-tRNA synthetase 1)
- (ILFS2) NBAS (NBAS subunit of NRZ tethering complex)
- (ILFS3) RINT1 (RAD50 interactor 1)
- (LFIT) TRMU (tRNA mitochondrial 2-thiouridylase)

[Pathways]
- Aminoacyl-tRNA biosynthesis (hsa00970)

[Parent group]
- Mitochondrial disease

[Subgroups]
- Infantile liver failure syndrome (ILFS)
- Transient infantile liver failure (LFIT)

[Classification]
- Human diseases in ICD-11 classification > 05 Endocrine, nutritional or metabolic diseases > Metabolic disorders > Inborn errors of metabolism > 5C53  Inborn errors of energy metabolism

[Cross-references]
- ICD-11: 5C53.23
- MeSH: D017093
- OMIM: 615438 616483 618641 613070

[References]
- Zeharia A et al. Acute infantile liver failure due to mutations in the TRMU gene. Am J Hum Genet 85:401-7 (2009) doi:10.1016/j.ajhg.2009.08.004
- Casey JP et al. Identification of a mutation in LARS as a novel cause of infantile hepatopathy. Mol Genet Metab 106:351-8 (2012) doi:10.1016/j.ymgme.2012.04.017
- Haack TB et al. Biallelic Mutations in NBAS Cause Recurrent Acute Liver Failure with Onset in Infancy. Am J Hum Genet 97:163-9 (2015) doi:10.1016/j.ajhg.2015.05.009
- Cousin MA et al. RINT1 Bi-allelic Variations Cause Infantile-Onset Recurrent Acute Liver Failure and Skeletal Abnormalities. Am J Hum Genet 105:108-121 (2019) doi:10.1016/j.ajhg.2019.05.011
